Regulon: GntR regulon
Organism: Macrococcus caseolyticus JCSC5402
Source: RegPrecise 3
Regulator type: Transcription factor
Regulation mode: repressor
Size: 3 genes in 1 operons
Method: comparative genomics reconstruction; positions are relative to the first gene's start codon
Biological process: Gluconate utilization
Effector: Gluconate
Regulator family: GntR/Others
Regulator locus tag: MCCL_0405
Regulog: GntR - Staphylococcaceae

Regulated operons:
- gntR-gntK-gntP. Site: ATACTTGTATACAAGTAG at -288 (score 6.9). Genes: gntR (MCCL_0405): gluconate operon transcriptional repressor; gntK (MCCL_0406): gluconokinase; gntP (MCCL_0407): gluconate permease.
